Pathway figure: Fast regulation of the NFKB signalling pathway in human skeletal muscle revealed by high-intensity exercise and ischaemia at exhaustion: Role of oxygenation and metabolite accumulation
Paper: Fast regulation of the NF-κB signalling pathway in human skeletal muscle revealed by high-intensity exercise and ischaemia at exhaustion: Role of oxygenation and metabolite accumulation. Angel Gallego-Selles, et al. Redox Biol. 2022 Sep;55:102398. PMC9287614, F9
Text mining of the figure suggests these Homo sapiens genes: GPX1

Caption: Schematic representation of the measured mechanisms regulating NF-κB signalling in human skeletal muscle in response to exhaustive exercise in normoxia and severe hypoxia. Extracellular and intracellular signals such as Ca2+, lactate, H+, Pi, AMP and RONS evoked by an incremental exercise to exhaustion largely activated CaMKII. CaMKII activation reduces the inhibitory action of IκB proteins via phosphorylation, which targets them for proteasomal degradation by a direct or indirect mechanism (through CaMKIIδD-mediated activation of IKKβ). This was accompanied by an increase in the total levels of IKKα, which should favour the nuclear translocation of the p65-p50 heterodimer and transcriptional regulation of NF-κB-responsive genes. The phosphorylation levels of the RONS-sensitive upstream kinases ERK1/2 and p38 MAPK were not elevated by the exhausting exercise test. Overall, the activation in NF-κB signalling was associated with increased and decreased GR and Trx1protein content, respectively. No changes were found for Gpx1 and TrxR1 after incremental exercise. Several key markers increased by exercise were rapidly downregulated within 60 s when the leg recovered with free circulation, demonstrating a fast regulation of NF-κB at exercise cessation which depends on muscle reoxygenation. None of the proteins studied were differentially modulated by performing exercise either in normoxia or severe hypoxia. Stimulating/inhibiting effects are represented by blue/red connecting lines (dashed if the effect is indirect). Known actions not observed in the present investigation are shown in grey (dashed if the effect is indirect). Changes in cellular locations are depicted with black dashed lines. The arrows in yellow shown beside the specific markers, illustrate the magnitude of the overall protein expression changes (increase/decrease) in this investigation. (For interpretation of the references to colour in this figure legend, the reader is referred to the Web version of this article).
